RPS18 (ribosomal protein S18)
Signalling relations curated in SPIKE. Organism: Homo sapiens.

- Member of: 40S ribosomal complex (complex); Ribosomal proteins (family)
- Interacts with: TNFRSF1B (Y2H) [PMID 14743216, 17145710]; TBK1 (Y2H) [PMID 14743216, 17145710]; ACTB (Y2H) [PMID 17145710]; NFKB2 (Y2H) [PMID 14743216, 17145710]; MAP4K4 [PMID 14743216]; GRB2 (Y2H) [PMID 17145710]; MAP3K14 (Y2H) [PMID 14743216, 17145710]